Possible Homo sapiens genes, matched automatically to the figure's text: P2RX7, SDHA, CD28
Possible Mus musculus genes, matched automatically to the figure's text: P2rx7, Sdha, Cd28

Caption: Metabolic Targets of Acute Graft Versus Host Disease. The conditioning regimen mediates tissue damage releasing PAMPs and DAMPs, these prime APCs to activate T cells. Alloreactive T cells expand and differentiate into inflammatory Th1, Th17 and CTLs. Alloreactive T cells contribute to the inflammatory milieu through secretion of IL-2, IFN-γ and TNF-a. These activated alloreactive donor T cells can be recruited to target organs including the skin, GI tract and liver to mediate the inflammatory phenotype characteristic of aGVHD. Indicated in blue are metabolic targets for the treatment of aGVHD. Trimethylamine (TMA) lyase inhibitor prevents the polarization of macrophages into M1 cells. Inhibitors against the nicotinamide phosphoribosyl transferase pathway (Fk866), lactate dehydrogenase (NCI-737), sirtuin-1 (Ex-527), lysosomal lipase (orlistat), fatty acid oxidation (etomoxir); along with activators of 5’-AMP-activated protein kinase (AMPK) (metformin) and nuclear factor 2 (sulforaphane) may or have been shown to target allo-reactive T cell function in aGVHD. NaHCO3 has been shown to abrogate lactate accumulation in allo-reactive T cells. Inhibitors of fatty acid synthesis (FAS) (5-(Tetradecyloxy)-2-furoic acid (TOFA), Soraphen A), reactive oxygen species (NecroX-7), and glutamine administration improve the suppressive function and increase Tregs aiding to alleviate aGVHD. Lastly, GSK3β inhibitor (SB216763) has been shown to enhance regulatory B cells (Bregs) differentiation and suppressive function and may be a therapeutic target in aGVHD. Indicated in red are metabolites that have been shown to accumulate during aGVHD, these include succinate in IECs due to reduced SDHA activity, and lactate and acylcarnitines in allo-reactive T cells. Indicated in purple are microbial metabolites that act on cells during aGVHD, these include short chain fatty acids (SCFAs), long chain fatty acids (LCFAs), indoles and polyamines which can act on immune (macrophages, T cells, Tregs) and non-immune (IECs) cells. Created with BioRender.com.
Paper: Recent Metabolic Advances for Preventing and Treating Acute and Chronic Graft Versus Host Disease. Fathima A. Mohamed, et al. Front Immunol. 2021;12:757836. PMC8546182, F1
Pathway figure: Recent Metabolic Advances for Preventing and Treating Acute and Chronic Graft Versus Host Disease
